The Pseudo-Peptidic Cage-Anion Carrier (PPC-AC) Family (TC 2.B.90)
============================================================

Transporter Classification Database family. Class 2: Electrochemical Potential-driven Transporters; subclass 2.B: Nonribosomally synthesized porters.

The Pseudo-Peptidic Cage-Anion Carrier (PPC-AC) Family

Tapia et al. 2019 explored small pseudopeptidic cages 114 (see figure below) which behave as HCl transporters. The nature of the amino acid side chain is key for the transport activity with compound 114c bearing fluorinated phenyl groups as the most active. Using deuterated DPC-micelles efficient internalization of chloride under acidic conditions was demonstrated. The cytotoxicity of the compounds was explored in A549 cells under different external pH conditions. It was found that the toxicity of 114c increased five-fold at acidic pH with IC50 values of 166, 28 and 29 μM for pH 7.6, 7.2 and 6.2, respectively.

Pseudopeptidic cages 114a–e.